ARFGAP1: pathway-derived functional interactions
Reactome functional interaction network. Organism: Homo sapiens.

ARFGAP1 acts on [activation, same complex, shared input] ARF1, GGA3, KDELR2, KDELR3.
ARFGAP1 acts on [activation] AAK1, AP2A1, AP2A2, AP2B1, AP2M1, AP2S1, CLTC, CLTCL1, EPS15, FCHO1, FCHO2, HRAS, ITSN1, NECAP1, RAC1, REPS1, RHOA, SGIP1.
ARFGAP1 inhibits (-) [inhibition, same complex, shared input] KDELR1.
ARFGAP1 inhibits (-) [inhibition] ASAP1.
ARFGAP1 is functionally linked, without direction, to [activation, inhibition, same complex, shared input] CLTA, CLTB, COPA.
ARFGAP1 is functionally linked, without direction, to [same complex, shared input] ANK1, ANK2, ANK3, ARCN1, ARF4, BET1, CD55, CD59, COPB1, COPB2, COPE, COPG1, COPG2, COPZ1, COPZ2, FOLR1, GBF1, INS, RAB1B, SEC22B, SPTA1, SPTAN1, SPTB, SPTBN1, SPTBN2, SPTBN4, SPTBN5, SURF4, TMED10, TMED2, TMED3, TMED7, TMED9, USO1, YKT6.
ARFGAP1 is functionally linked, without direction, to [same complex] ARF6.